EC 5.3.2.4: TDP-4-oxo-6-deoxy-alpha-D-glucose-3,4-oxoisomerase (dTDP-3-dehydro-6-deoxy-alpha-D-glucopyranose-forming) (BRENDA)
Reaction: dTDP-4-dehydro-6-deoxy-alpha-D-glucopyranose = dTDP-3-dehydro-6-deoxy-alpha-D-glucopyranose
Class: Isomerases > Intramolecular oxidoreductases > Interconverting keto- and enol-groups
Synonyms: TDP-4-keto-6-deoxy-D-glucose-3,4-ketoisomerase, Tyl1a
KEGG pathways: Biosynthesis of secondary metabolites; Polyketide sugar unit biosynthesis
MetaCyc pathways: dTDP-3-acetamido-3,6-dideoxy-alpha-D-glucose biosynthesis; dTDP-alpha-D-mycaminose biosynthesis

Melançon, C.E. 3rd.; Hong, L.; White, J.A.; Liu, Y.N.; Liu, H.W. Characterization of TDP-4-keto-6-deoxy-D-glucose-3,4-ketoisomerase from the D-mycaminose biosynthetic pathway of Streptomyces fradiae: in vitro activity and substrate specificity studies (2007), Biochemistry, 46, 577-590.
Organisms: Streptomyces fradiae
Natural substrates and products: dTDP-4-dehydro-6-deoxy-alpha-D-glucose -> dTDP-3-dehydro-6-deoxy-alpha-D-glucose (the enzyme is involved in the D-mycaminose biosynthetic pathway)
Substrates and products: CDP-4-dehydro-6-deoxy-alpha-D-glucose -> CDP-3-dehydro-6-deoxy-alpha-D-glucose (efficiency of conversion is low, requiring a high concentration of enzyme and a long incubation time to achieve significant turnover); dTDP-4-dehydro-2,6-dideoxy-alpha-D-glucose -> dTDP-3-dehydro-2,6-dideoxy-alpha-D-glucose (efficiency is comparable to that with dTDP-6-deoxy-D-xylo-hexopyranos-4-ulose); dTDP-4-dehydro-6-deoxy-alpha-D-glucopyranose -> dTDP-3-dehydro-6-deoxy-alpha-D-glucopyranose
KM: 0.027 mM for dTDP-4-dehydro-6-deoxy-alpha-D-glucopyranose (pH 7.5, 25°C)
kcat: 0.00025 s-1 for CDP-4-dehydro-6-deoxy-alpha-D-glucose (pH 7.5, 25°C); 0.1 s-1 for dTDP-4-dehydro-6-deoxy-alpha-D-glucopyranose (pH 7.5, 25°C); 0.13 s-1 for dTDP-4-dehydro-2,6-dideoxy-alpha-D-glucose (pH 7.5, 25°C)
kcat/KM: 3.7 mM-1 s-1 for dTDP-4-dehydro-6-deoxy-alpha-D-glucopyranose (pH 7.5, 25°C)
Subunits: dimer (2 * 19000, SDS-PAGE); dimer (2 * 18806, calculated from sequence)
Molecular weight: 18806 Da (2 * 18806, calculated from sequence); 19000 Da (2 * 19000, SDS-PAGE); 31000 Da (gel filtration)
pH optimum: 7.5 (assay)
Temperature optimum: 25 °C (assay at)
Cloning: expression in Escherichia coli
Names used: TDP-4-keto-6-deoxy-D-glucose-3,4-ketoisomerase; Tyl1a